Automatic matches of the figure's words to Homo sapiens gene names (unchecked): CSNK1A1, MYOG, FOXO1, AKT1, FOXO6, TRIM63, AKT2, FOXO3, AKT3, FOXO4

Caption: Cellular stresses (i.e., hyperoxia, increase in Tb) activate Akt, which inhibits Foxo translocation to the nucleus through phosphorylation on several residues for Foxo1 and 3a. In the nucleus, Foxo3a phosphorylation at Ser-318, 321 by CK1 results in nuclear exclusion. Therefore, all Foxo1 and 3a phosphorylation sites are inhibitory. This signaling pathway, along with MyoG, is involved in E3 ubiquitin ligase (MAFbx and MuRF1) regulation which result in physiological outcomes such as muscle remodelling and protein degradation/atrophy in skeletal and heart muscle.
Paper: Transcriptional activation of muscle atrophy promotes cardiac muscle remodeling during mammalian hibernation. Yichi Zhang, et al. PeerJ. 2016;4:e2317. PMC4991874, F1
Pathway figure: Transcriptional activation of muscle atrophy promotes cardiac muscle remodeling during mammalian hibernation
